Reaction: GDP-L-fucose + Lacto-N-biose <-> GDP + 1,3-beta-D-Galactosyl-(alpha-1,2-L-fucosyl)-D-glucopyranose (SABIO-RK)

Mus musculus: type 2 galactoside ?-(1,2)-fucosyltransferase (EC 2.4.1.344), Fut1 (O09160). Source: Molecular cloning, chromosomal assignment and tissue-specific expression of a murine alpha(1,2)fucosyltransferase expressed in thymic and epididymal epithelial cells (PMID 9355741).
  - GDP-L-fucose + Lacto-N-biose => GDP + 1,3-beta-D-Galactosyl-(alpha-1,2-L-fucosyl)-D-glucopyranose; rate law Michaelis-Menten; recombinant; pH 6.1, 37 °C; concentration(GDP-L-fucose) 3e-06 M, concentration(Lacto-N-biose) 0.0002 to 0.05 M, Km(Lacto-N-biose) 0.0056 M